Curated chemical-gene interactions, Comparative Toxicogenomics Database
Organism: Mus musculus

Effects on cell and tissue processes:
- the compound inhibits the reaction [INS protein results in increased establishment of protein localization to plasma membrane], in 3T3-L1 Cells (PMID 30591588)
- the compound inhibits the reaction [[INS protein results in increased establishment of protein localization to plasma membrane] which affects the localization of SLC2A4 protein], in 3T3-L1 Cells (PMID 30591588)

Compound: rubescensine A (MeSH C038061)
